An enzyme class
Reactions measured:
- ATP + NDP <-> ADP + NTP
- ATP + GDP <-> ADP + GTP
- ATP + dADP <-> ADP + dATP
- ATP + dGDP <-> ADP + dGTP
- ATP + UDP <-> ADP + UTP
- ATP + CDP <-> ADP + CTP
- ATP + ADP <-> ATP + ADP
- ATP + IDP <-> ADP + ITP
- ATP + dIDP <-> ADP + dITP
- ATP + dUDP <-> ADP + dUTP
- ATP + dCDP <-> ADP + dCTP
- ATP + dTDP <-> ADP + dTTP
- ATP + Cidofovir monophosphate <-> ADP + Cidofovir diphosphate
- UDP + UTP <-> UDP + UDP
- GTP + dTDP <-> GDP + dTTP
- GDP + GTP <-> GDP + GTP
- GDP + UTP <-> UDP + GTP
- GDP + CTP <-> GTP + CDP

EC 2.7.4.6, nucleoside-diphosphate kinase (SABIO-RK enzyme)
Other names: ATP:nucleoside-diphosphate phosphotransferase; nucleoside 5'-diphosphate kinase; nucleoside diphosphate (UDP) kinase; nucleoside diphosphokinase; nucleotide phosphate kinase; UDP kinase; uridine diphosphate kinase
Class: Transferases > Transferring phosphorous-containing groups > Phosphotransferases with a phosphate group as acceptor